Neuronal MHC Class I Expression Is Regulated by Activity Driven Calcium Signaling
Neuronal MHC Class I Expression Is Regulated by Activity Driven Calcium Signaling. Dan Lv, et al. PLoS One. 2015;10(8):e0135223. PMC4532511, F6

Exposure of hippocampal neurons to KA leads to activation of calcium-dependent PKA and PKC, which results in the subsequent activation of the MAPK pathways and the downstream transcription factors NF-κB, CREB and IRF-1. Activation of these molecules finally leads to enhanced expression of MHC-I by binding to its promoter elements. JAK1/STAT1 and AKT pathways are also activated by KA stimulation.
